SynGO synapse annotation of Camk2a
Organism: Rattus norvegicus
Type: Gene Ontology causal activity model
Rationale: The paper uses immunogold electron microscopy to define the localization of Calcium /Calmodulin kinase II alpha in pre- and postsynaptic terminals at rest and following neuronal activity induced by high K+. Figure 2 presents a quantification of the distribution of a-CaMKII immunolabel in three regions of the synapse. A significant fraction of particles can be found in the 200 nm region proximal to the presynaptic membrane and at the dendritic spine. Figures 3a,b show immunogold labeling for a-CaMKII at the periphery of the synaptic vesicle clusters and at the postsynaptic compartment. Figures 5a,b show that a-CaMKII immunogold labeling at the postsynaptic compartment.. Experimental description: Hippocampal cell cultures were prepared and maintained as described in Lu et al. (1998). Briefly, hippocampal cells from 21-day old embryonic Sprague-Dawley rats were dissociated and grown on top of a feeder layer of glial cells for 3-4 weeks.

Annotated activities:
1. activity of Camk2a [PMID 17957478]
   occurs in: postsynaptic cytosol (part of glutamatergic synapse (part of hippocampal formation)) [PMID 17957478]

Gene products: Camk2a